chitin degradation I (archaea) (MetaCyc pathway; reactions matched in BKMS-react)

- N-acetyl-1-D-myo-inositol-2-amino-2-deoxy-alpha-D-glucopyranoside deacetylase (EC 3.5.1.103); N-acetylglucosamine-6-phosphate deacetylase (EC 3.5.1.25) [Homo sapiens AMDHD2; Mus musculus Amdhd2; Escherichia coli K-12 nagA; Bacillus subtilis subsp. subtilis str. 168 nagA]; N-acetylglucosamine deacetylase (EC 3.5.1.33); no enzyme assigned: N-acetyl-D-glucosamine + H2O = D-glucosamine + acetate
   note: natural substrates
   ids: KEGG R01200; MetaCyc N-ACETYLGLUCOSAMINE-DEACETYLASE-RXN; SABIO-RK 11090,1434; BRENDA BR26101
-  (EC 3.2.1); exo-1,4-beta-D-glucosaminidase (EC 3.2.1.165): GlcNbeta(1-4)GlcNAc + H2O = D-glucosamine + N-acetylglucosamine
   note: natural substrates
   ids: MetaCyc RXN-12544; BRENDA BS392077
- chitinase (EC 3.2.1.14) [Homo sapiens CHIA, CHIT1; Mus musculus Chia, Chit1; Saccharomyces cerevisiae S288C CTS2, CTS1, CRH1, UTR2; Escherichia coli K-12 chiA; Arabidopsis thaliana At2g43580, At2g43590, EP3, At2g43610, At2g43620, CHIB1, CHI-B, ChiC, CHI]: chitin + H2O = chitodextrin
   note: natural substrates
   ids: MetaCyc 3.2.1.14-RXN
- ADP-specific glucose/glucosamine kinase (EC 2.7.1.147) [Homo sapiens ADPGK; Mus musculus Adpgk]: ADP + D-glucosamine = AMP + D-glucosamine 6-phosphate
   note: natural substrates
   ids: MetaCyc RXN-12545; BRENDA BR53028
- exo-chitinase (non-reducing end) (EC 3.2.1.200) [Arabidopsis thaliana ChiC]: chitodextrin + H2O = N,N'-diacetylchitobiose
   note: Enzymes that cleave |FRAME: CHITOBIOSE| from |FRAME: CHITIN chitin| or |FRAME: Chitodextrins chitin oligosaccharides| are referred to as exochitinases. The equation for this reaction may also be written as: [GlcNAc]n + H2O = [GlcNAc]n-2 + [GlcNAc]2.; natural substrates
   ids: MetaCyc RXN-12309
- glucosamine-6-phosphate deaminase (EC 3.5.99.6) [Homo sapiens GNPDA1, GNPDA2; Mus musculus Gnpda1, Gnpda2; Escherichia coli K-12 nagB; Bacillus subtilis subsp. subtilis str. 168 gamA, nagB]: D-glucosamine 6-phosphate + H2O = D-fructose 6-phosphate + NH3
   note: natural substrates
   ids: KEGG R00765; MetaCyc GLUCOSAMINE-6-P-DEAMIN-RXN; SABIO-RK 34; BRENDA BS363214
- chitin disaccharide deacetylase (EC 3.5.1.105) [Escherichia coli K-12 chbG]; N,N'-diacetylchitobiose non-reducing end deacetylase (EC 3.5.1.136); chitin deacetylase (EC 3.5.1.41) [Saccharomyces cerevisiae S288C CDA1, CDA2]; no enzyme assigned: N,N'-diacetylchitobiose + H2O = N-acetyl-beta-D-glucosaminyl-(1->4)-D-glucosamine + acetate
   note: natural substrates
   ids: MetaCyc RXN-11313,RXN-12543; SABIO-RK 11091; BRENDA BR48931,BR53194,BS394862,BS405261,BS424478
Gene names in square brackets are Swiss-Prot proteins with that EC number.